Aimp2 (MGI:MGI:2385237)
GO-CAM causal activity model. Organism: Mus musculus.

Annotated activities:
- Aimp2 acts causally upstream of or within positive regulation of neuron apoptotic process [sequence orthology: GO_REF:0000008]
- Aimp2 acts causally upstream of or within positive regulation of protein ubiquitination [direct assay: PMID 12819782]
- Aimp2 acts causally upstream of or within negative regulation of cell population proliferation [direct assay: PMID 12819782]
- Aimp2 acts causally upstream of or within type II pneumocyte differentiation (occurs in lung alveolus; results in acquisition of features of pulmonary alveolar type 2 cell) [mutant phenotype: PMID 12819782]
- Aimp2 has protein binding; input Fubp1 [physical interaction: PMID 12819782]
Other statements:
- Aimp2 (located in nucleus) [direct assay: PMID 12819782]